Complex: ILK-PINCH-Parvin complex, LIMS1-PARVA variant
Organism: Homo sapiens
Complex Portal accession: CPX-10304
Also called: IPP complex

Assembles at sites of focal adhesion where it controls bidirectional signaling between the extracellular matrix and intracellular compartment. The complex triggers F-actin filament bundling thus generating force/mechanical signals which promote cytoskeleton reassembly and cell adhesion.

Properties: ILK triggers F-actin filament bundling via two loosely-conserved WASP-Homology-2 actin-binding motifs, one from LIMS1 and the other from PARVA.

Gene Ontology: actin filament network formation (GO:0051639); actin filament bundle assembly (GO:0051017); actin binding (GO:0003779); focal adhesion (GO:0005925)

Components:
- LIMS1 (LIM and senescent cell antigen-like-containing domain protein 1, UniProt P48059)
- ILK (Scaffold protein ILK, UniProt Q13418)
- PARVA (Alpha-parvin, UniProt Q9NVD7)

Reactome: R-HSA-432932
PDB structures: 3F6Q, 2KBX, 4HI8, 6MIB
Evidence: physical interaction evidence used in manual assertion (ECO:0000353); intact:EBI-6690276
References: PMID 19074270, PMID 30367047, PMID 35089438